Transport systems of one family in the Transporter Classification Database (Putative transport proteins).

BTP1 of 650 aas with 4 C-terminal TMSs. The N- and C-termini may be cytoplasmic (Kono et al. 2016). May be involved in pellicle formation.
Example: BTP1 of Plasmodium falciparum
Protein: BTP1 (C6KSW1) - Uncharacterized protein - Plasmodium falciparum (isolate 3D7) - 3 TMS

Integral membrane protein of 363 aas and 3 or 4 TMSs.
Example: IMP of Theileria annulata
Protein: Q4UG40 - Integral membrane protein, putative - Theileria annulata - 3 TMS

Uncharacterized membrane protein of 583 aas and 3 or 4 TMSs.
Example: UP of Babesia bigemina
Protein: XP_012770036 - XP_012770036.1 hypothetical protein, conserved - Babesia bigemina - 3 TMS

Uncharacterized protein of 158 aas and 4 TMSs.
Example: UP of Cryptosporidium andersoni
Protein: OII76389.1 - hypothetical protein cand_027120 - Cryptosporidium andersoni - 4 TMS

Uncharacterized protein of 213 aas and 3 or 4 TMSs.
Example: UP of Vitrella brassicaformis
Protein: CEL94331.1 - unnamed protein product - Vitrella brassicaformis CCMP3155 - 3 TMS

Uncharacterized transmembrane protein of 604 aas with one N-terminal TMS and 4 C-terminal TMSs.
Example: UP of Toxoplasma gondii
Protein: KFH06713.1 - putative transmembrane protein - Toxoplasma gondii MAS - 5 TMS

Uncharacterized protein of 414 aas and 4 TMSs
Example: UP of Eimeria brunetti
Protein: U6LM88 - Uncharacterized protein - Eimeria brunetti - 3 TMS

Uncharacterized protein of 514 aas and 4 TMSs.
Example: UP of Neospora caninum
Protein: F0VPA7 - Uncharacterized protein - Neospora caninum (strain Liverpool) - 4 TMS

Name of this entry: The Plasmodium Basal Complex Transmembrane Protein (BTP) Family (TC 9.B.215).